alpha-Glc-DAG
KEGG glycan G13187
Also called: (DAG)1 (Glc)1

Properties:
  Mass: 162.1 (DAG)
  Composition: (DAG)1 (Glc)1

Pathways:
  Teichoic acid biosynthesis (map00552)

Comment:
  Same as: C06364

References:
  Webb AJ et al. Two-enzyme systems for glycolipid and polyglycerolphosphate lipoteichoic acid synthesis in Listeria monocytogenes. Mol Microbiol 74:299-314 (2009) PMID:19682249
  Reichmann NT and Grundling A. Location, synthesis and function of glycolipids and polyglycerolphosphate lipoteichoic acid in Gram-positive bacteria of the phylum Firmicutes. FEMS Microbiol Lett 319:97-105 (2011) PMID:21388439
